Reaction: UDP + beta-Glc-DAG = 1,2-Diacyl-sn-glycerol + UDP-D-glucose
Not balanced or not checked.
Compounds:
- UDP (MNXM1102130; keggG:G10619)
- beta-Glc-DAG (MNXM1566032; keggG:G13181)
- 1,2-Diacyl-sn-glycerol (MNXM738570; keggC:C00641), C5H6O5*2, charge 0, SMILES [*]C(=O)OCC(CO)OC([*])=O
- UDP-D-glucose (MNXM739642; keggG:G10608)

The same reaction in each source database:
- KEGG: UDP-D-glucose + 1,2-Diacyl-sn-glycerol <=> UDP + beta-Glc-DAG

Names: diglucosyl diacylglycerol synthase (1,6-linking)
EC numbers: 2.4.1.315 (diglucosyl diacylglycerol synthase (1,6-linking))
Source identifiers: KEGG R12898
MetaNetX MNXR199065
